Compound: Thidiazuron
KEGG compound C18812

## Properties
* Formula: C9H8N4OS
* Exact mass: 220.0419
* Mol weight: 220.25

## Classification
* Pesticides > Pesticides > Herbicides > Phenylurea herbicides

## Cross-references
* CAS: 51707-55-2
* PubChem: 124489486
* ChEBI: 81977
* PDB-CCD: WA1[PDBj]
